Organism: Homo sapiens

Regulation collected from pathway and interaction resources:
1. HIF1A (Hypoxia-inducible factor 1-alpha) regulates transcription of [this gene product] [HTRIdb; PMID 19828020]
2. KCNIP3 (Calsenilin) represses transcription of [this gene product] [ExTRI, TRRUST, DoRothEA confidence D; PMID 16306395]
3. Transcription factors without a cited paper, each regulates transcription of [this gene product]: ESR1 [KEGG, PAZAR, DoRothEA confidence A]
4. hsa-miR-125a-3p targets the mRNA of [this gene product] [miRTarBase; PMID 32163190]

Intercellular roles and location: cell surface, extracellular, intracellular, plasma membrane, receptor, transmembrane, transporter

Target: SLC8A3
Identifier: P57103
Protein name: Sodium/calcium exchanger 3